# hsa-miR-4511

Organism: Homo sapiens
Source: DIANA-TarBase

Experimentally supported targets (99):
IDS, GOLM2, NKIRAS1, P4HB, SOCS6, RSL1D1, FLII, ABLIM1, RBM27, PANK4, PLPP2, PHF10, AKT1S1, TET3, MLLT10, PPP3CA, ATL3, RC3H2, TNKS2, KCNK17, SGK1, LY75, SERINC1, CCNT2, IKZF2,
ASXL2, MGA, ZNF518B, SLC35F5, SRSF1, DUOX2, MMP2, GPBP1, HNRNPA3, TLR1, HOMEZ, EGR1, TMEM268, BIRC3, APLP2, VCPIP1, SZRD1, CD37, PPTC7, ZNF12, DYRK2, SF1, NT5E, CRY2, BPTF,
WDR45B, SLK, TCAF2, NFAT5, LATS1, SST, FAM120B, CDC42BPG, GPBP1L1, COL4A1, PIGG, MRPL33, DOCK6, GPCPD1, KIF5C, LOXHD1, RFFL, TMEM179, ADORA2A, ZDHHC18, HERPUD1, RAB3GAP1, FDPS, CELF4, MDM2,
REG3A, PLEKHH1, ZDHHC20, HSPA14, EP300, RTRAF, KIF1B, INPP5F, DENND4A, WDR74, MAGED2, KRAS, KDM5B, TOPORS, TM9SF2, MYO5B, GPR107, PEX26, GPR180, ZMAT3, DPT, REL, SPOPL, ZC3H12C
